Type: small molecule
Organism: Homo sapiens

Targets:
1. [this small molecule] up-regulates the quantity of 2-formamido-N(1)-(5-O-phosphonato-beta-D-ribosyl)acetamidine (small molecule) as its precursor. PMID 33179964

Regulator: N(2)-formyl-N(1)-(5-phospho-beta-D-ribosyl)glycinamide(2-)
Identifier: CHEBI:147286